AR-AKT-APPL complex

Organism: Homo sapiens

Subunits
RAC-alpha serine/threonine-protein kinase (AKT1, UniProt P31749), EC 2.7.11.1. AKT1 is one of 3 closely related serine/threonine-protein kinases (AKT1, AKT2 and AKT3) called the AKT kinase, and which regulate many processes including metabolism, proliferation, cell survival, growth and angiogenesis. This is mediated through serine and/or threonine phosphorylation of a range of downstream substrates. Over 100 substrate candidates have been reported so far, but for most of them, no isoform specificity has been reported. AKT is responsible of the regulation of glucose uptake by mediating insulin-induced translocation of the SLC2A4/GLUT4 glucose transporter to the cell surface. Phosphorylation of PTPN1 at 'Ser-50' negatively modulates its phosphatase activity preventing dephosphorylation of the insulin receptor and the attenuation of insulin signaling. Phosphorylation of TBC1D4 triggers the binding of this effector to inhibitory 14-3-3 proteins, which is required for insulin-stimulated glucose transport. AKT regulates also the storage of glucose in the form of glycogen by phosphorylating GSK3A at 'Ser-21' and GSK3B at 'Ser-9', resulting in inhibition of its kinase activity. Phosphorylation of GSK3 isoforms by AKT is also thought to be one mechanism by which cell proliferation is driven. AKT regulates also cell survival via the phosphorylation of MAP3K5 (apoptosis signal-related kinase). Phosphorylation of 'Ser-83' decreases MAP3K5 kinase activity stimulated by oxidative stress and thereby prevents apoptosis. AKT mediates insulin-stimulated protein synthesis by phosphorylating TSC2 at 'Ser-939' and 'Thr-1462', thereby activating mTORC1 signaling and leading to both phosphorylation of 4E-BP1 and in activation of RPS6KB1. AKT is involved in the phosphorylation of members of the FOXO factors (Forkhead family of transcription factors), leading to binding of 14-3-3 proteins and cytoplasmic localization. In particular, FOXO1 is phosphorylated at 'Thr-24', 'Ser-256' and 'Ser-319'. FOXO3 and FOXO4 are phosphorylated on equivalent sites. AKT has an important role in the regulation of NF-kappa-B-dependent gene transcription and positively regulates the activity of CREB1 (cyclic AMP (cAMP)-response element binding protein). The phosphorylation of CREB1 induces the binding of accessory proteins that are necessary for the transcription of pro-survival genes such as BCL2 and MCL1. AKT phosphorylates 'Ser-454' on ATP citrate lyase (ACLY), thereby potentially regulating ACLY activity and fatty acid synthesis. Activates the 3B isoform of cyclic nucleotide phosphodiesterase (PDE3B) via phosphorylation of 'Ser-273', resulting in reduced cyclic AMP levels and inhibition of lipolysis. Phosphorylates PIKFYVE on 'Ser-318', which results in increased PI(3)P-5 activity. The Rho GTPase-activating protein DLC1 is another substrate and its phosphorylation is implicated in the regulation cell proliferation and cell growth. AKT plays a role as key modulator of the AKT-mTOR signaling pathway controlling the tempo of the process of newborn neurons integration during adult neurogenesis, including correct neuron positioning, dendritic development and synapse formation. Signals downstream of phosphatidylinositol 3-kinase (PI(3)K) to mediate the effects of various growth factors such as platelet-derived growth factor (PDGF), epidermal growth factor (EGF), insulin and insulin-like growth factor I (IGF-I). AKT mediates the antiapoptotic effects of IGF-I. Essential for the SPATA13-mediated regulation of cell migration and adhesion assembly and disassembly. May be involved in the regulation of the placental development. Phosphorylates STK4/MST1 at 'Thr-120' and 'Thr-387' leading to inhibition of its: kinase activity, nuclear translocation, autophosphorylation and ability to phosphorylate FOXO3. Phosphorylates STK3/MST2 at 'Thr-117' and 'Thr-384' leading to inhibition of its: cleavage, kinase activity, autophosphorylation at Thr-180, binding to RASSF1 and nuclear translocation. Phosphorylates SRPK2 and enhances its kinase activity towards SRSF2 and ACIN1 and promotes its nuclear translocation. Phosphorylates RAF1 at 'Ser-259' and negatively regulates its activity. Phosphorylation of BAD stimulates its pro-apoptotic activity. Phosphorylates KAT6A at 'Thr-369' and this phosphorylation inhibits the interaction of KAT6A with PML and negatively regulates its acetylation activity towards p53/TP53.
DCC-interacting protein 13-alpha (APPL1, UniProt Q9UKG1). Required for the regulation of cell proliferation in response to extracellular signals from an early endosomal compartment. Links Rab5 to nuclear signal transduction.
Androgen receptor (AR, UniProt P10275). Steroid hormone receptors are ligand-activated transcription factors that regulate eukaryotic gene expression and affect cellular proliferation and differentiation in target tissues. Transcription factor activity is modulated by bound coactivator and corepressor proteins. Transcription activation is down-regulated by NR0B2. Activated, but not phosphorylated, by HIPK3